EC 3.4.14.5: dipeptidyl-peptidase IV (BRENDA) (part 20 of 33)
Reaction: release of an N-terminal dipeptide, Xaa-Yaa-/-Zaa-, from a polypeptide, preferentially when Yaa is Pro, provided Zaa is neither Pro nor hydroxyproline
Names used in Homo sapiens: CD26 [Oefner 2003, Hiramatsu 2003a, Mrestani-Klaus 2000, Kuehn-Wache 2003, Malik 2003, Lorey 2003, Busek 2004, Rasmussen 2003, Aertgeerts 2004a, Aertgeerts 2004b, Balzarini 2004, Sharoyan 2006, Reinhold 2007, Campbell 2007b, Fukushima 2008b, Pei 2008, Gwaltney 2008, Forssmann 2008, Kuehlmann 2009, Yeh 2010, Lim 2009, Kajiyama 2010, Vanderheyden 2009, Wang 2009, Yu 2010]; CD26 [Jang 2010, Diez-Torrubia 2010, Jiang 2010, Beesley 2009, Fletcher 2010, Busek 2015]; dipeptidyl peptidase IV [Oefner 2003, Hiramatsu 2003a, Mrestani-Klaus 2000, Brandt 2000, Baer 2003, Lambeir 2003, Kuehn-Wache 2003, Stoeckel-Maschek 2003, Hiramatsu 2003b, Leiting 2003, Rosenblum 2003, Durinx 2000, Lorey 2003, Busek 2004, Rasmussen 2003, Aertgeerts 2004a, Aertgeerts 2004b, Thoma 2003, Sharoyan 2006, Hiramatsu 2007, Reinhold 2007, Kondo 2007a, Sakashita 2007, Fukushima 2008a, Magnin 2006]; dipeptidyl peptidase IV [Tsai 2006, Kurukulasuriya 2006, Sheehan 2007, Backes 2007, Ahn 2007, Duffy 2007a, Wright 2007, Kowalchick 2007, Wallace 2008, Sebokova 2007, Thornberry 2007, He 2007c, Jun 2008, Byrd 2008, Balas 2007, Sunkara 2007, Thielitz 2007, Pei 2007, Pissurlenkar 2007, Eckhardt 2008, Liang 2008, Ahn 2008, Ammirati 2009, Hu 2009, Fukushima 2008b]; dipeptidyl peptidase IV [Gupta 2009a, Gwaltney 2008, Serra 2008, Forssmann 2008, Connolly 2008, Yilmaz 2009, Nordhoff 2009b, Boehringer 2010, Yeh 2010, Lim 2009, Kajiyama 2010, Kuepeli 2009, Wang 2009, Yu 2010, Kotackova 2009, Jang 2010, Al-masri 2009, Maalouf 2010, Diez-Torrubia 2010, Jiang 2010, Xu 2010, Beesley 2009, Fletcher 2010]; DPP-IV [Oefner 2003, Malik 2003, Pala 2003, Leiting 2003, Busek 2004, Rasmussen 2003, Thoma 2003, Kim 2005, Oefner 2007, Miller 2006, Chien 2006, Kondo 2007a, Sakashita 2007, Kondo 2008, Fukushima 2008a, Magnin 2006, Sheehan 2007, Yoshida 2007, Ahn 2007, Corbett 2007, McIntyre 2007, Mest 2006, Sebokova 2007, Peters 2007, Idris 2007]; DPP-IV [Lu 2007, Tsu 2006, Madar 2006, Yamazaki 2006, Moore 2008, Matsuyama-Yokono 2008, Ahn 2008, Hu 2009, Fukushima 2008b, Pei 2008, Deacon 2008b, Gwaltney 2008, Dai 2008, Gallwitz 2008, Connolly 2008, Someya 2008, Boehringer 2010, Yeh 2010, Wang 2009, Kotackova 2009, Jiang 2010, Beesley 2009, Busek 2015]; ADA binding protein [Hiramatsu 2003a]; adenosine deaminase binding protein [Hiramatsu 2003a, Aertgeerts 2004a, Aertgeerts 2004b]; DPPIV [Hiramatsu 2003a, Hiramatsu 2003b, Durinx 2000, Aertgeerts 2004a, Aertgeerts 2004b, Pei 2006, Sharoyan 2006, Hiramatsu 2007, Koo 2007, Byrd 2008, Clairmont 2006, Forssmann 2008, Yilmaz 2009, Pentzien 2008, Lim 2009, Kajiyama 2010, Jang 2010, Maalouf 2010, Diez-Torrubia 2010, Fletcher 2010]

References:
[Oefner 2003] Oefner, C.; D'Arcy, A.; Mac Sweeney, A.; Pierau, S.; Gardiner, R.; Dale, G.E. High-resolution structure of human apo dipeptidyl peptidase IV/CD26 and its complex with 1-[([2-[(5-iodopyridin-2-yl)amino]-ethyl]amino)-acetyl]-2-cyano-(S)-pyrrol idine (2003), Acta Crystallogr. Sect. D, 59, 1206-1212.
[Hiramatsu 2003a] Hiramatsu, H.; Kyono, K.; Shima, H.; Fukushima, C.; Sugiyama, S.; Inaka, K.; Yamamoto, A.; Shimizu, R. Crystallization and preliminary X-ray study of human dipeptidyl peptidase IV (DPPIV) (2003), Acta Crystallogr. Sect. D, 59, 595-596.
[Mrestani-Klaus 2000] Mrestani-Klaus, C.; Fengler, A.; Faust, J.; Brandt, W.; Wrenger, S.; Reinhold, D.; Ansorge, S.; Neubert, K. N-terminal HIV-1 Tat nonapeptides as inhibitors of dipeptidyl peptidase IV. Conformational characterization (2000), Adv. Exp. Med. Biol., 477, 125-129.
[Brandt 2000] Brandt, W. Development of a tertiary-structure model of the C-terminal domain of DPP IV (2000), Adv. Exp. Med. Biol., 477, 97-101.
[Baer 2003] Baer, J.W.; Gerhartz, B.; Hoffmann, T.; Rosche, F.; Demuth, H.U. Characterisation of human DP IV produced by a Pichia pastoris expression system (2003), Adv. Exp. Med. Biol., 524, 103-108.
[Lambeir 2003] Lambeir, A.M.; Rea, D.; Fulop, V.; Kumagai, Y.; Augustyns, K.; De Meester, I.; Haemers, A.; Scharpe, S. Exploration of the active site of dipeptidyl peptidase IV from Porphyromonas gingivalis: comparison with the human enzyme (2003), Adv. Exp. Med. Biol., 524, 29-35.
[Kuehn-Wache 2003] Kuehn-Wache, K.; Hoffmann, T.; Manhart, S.; Brandt, W.; Demuth, H.U. The specificity of DP IV for natural substrates is peptide structure determined (2003), Adv. Exp. Med. Biol., 524, 57-63.
[Stoeckel-Maschek 2003] Stoeckel-Maschek, A.; Stiebitz, B.; Faust, J.; Born, I.; Kaehne, T.; Gorrell, M.D.; Neubert, K. Different inhibition mechanisms of dipeptidyl peptidase IV by tryptophan containing peptides and amides (2003), Adv. Exp. Med. Biol., 524, 69-72.
[Malik 2003] Malik, R.; Busek, P.; Mares, V.; Sevcik, J.; Kleibl, Z.; Sedo, A. Dipeptidyl peptidase-IV activity and/or structure homologues (DASH) in transformed neuroectodermal cells (2003), Adv. Exp. Med. Biol., 524, 95-102.
[Hiramatsu 2003b] Hiramatsu, H.; Kyono, K.; Higashiyama, Y.; Fukushima, C.; Shima, H.; Sugiyama, S.; Inaka, K.; Yamamoto, A.; Shimizu, R. The structure and function of human dipeptidyl peptidase IV, possessing a unique eight-bladed beta-propeller fold (2003), Biochem. Biophys. Res. Commun., 302, 849-854.
[Pala 2003] Pala, L.; Mannucci, E.; Pezzatini, A.; Ciani, S.; Sardi, J.; Raimondi, L.; Ognibene, A.; Cappadona, A.; Vannelli, B.G.; Rotella, C.M. Dipeptidyl peptidase-IV expression and activity in human glomerular endothelial cells (2003), Biochem. Biophys. Res. Commun., 310, 28-31.
[Leiting 2003] Leiting, B.; Pryor, K.D.; Wu, J.K.; Marsilio, F.; Patel, R.A.; Craik, C.S.; Ellman, J.A.; Cummings, R.T.; Thornberry, N.A. Catalytic properties and inhibition of proline-specific dipeptidyl peptidases II, IV and VII (2003), Biochem. J., 371, 525-532.
[Rosenblum 2003] Rosenblum, J.S.; Kozarich, J.W. Prolyl peptidases: a serine protease subfamily with high potential for drug discovery (2003), Curr. Opin. Chem. Biol., 7, 496-504.
[Durinx 2000] Durinx, C.; Lambeir, A.M.; Bosmans, E.; Falmagne, J.B.; Berghmans, R.; Haemers, A.; Scharpe, S.; De Meester, I. Molecular characterization of dipeptidyl peptidase activity in serum. Soluble CD26/dipeptidyl peptidase IV is responsible for the release of X-Pro dipeptides (2000), Eur. J. Biochem., 267, 5608-5613.
[Lorey 2003] Lorey, S.; Stockel-Maschek, A.; Faust, J.; Brandt, W.; Stiebitz, B.; Gorrell, M.D.; Kahne, T.; Mrestani-Klaus, C.; Wrenger, S.; Reinhold, D.; Ansorge, S.; Neubert, K. Different modes of dipeptidyl peptidase IV (CD26) inhibition by oligopeptides derived from the N-terminus of HIV-1 Tat indicate at least two inhibitor binding sites (2003), Eur. J. Biochem., 270, 2147-2156.
[Busek 2004] Busek, P.; Malik, R.; Sedo, A. Dipeptidyl peptidase IV activity and/or structure homologues (DASH) and their substrates in cancer (2004), Int. J. Biochem. Cell Biol., 36, 408-421.
[Rasmussen 2003] Rasmussen, H.B.; Branner, S.; Wiberg, F.C.; Wagtmann, N. Crystal structure of human dipeptidyl peptidase IV/CD26 in complex with a substrate analog (2003), Nat. Struct. Biol., 10, 19-25.
[Aertgeerts 2004a] Aertgeerts, K.; Ye, S.; Shi, L.; Prasad, S.G.; Witmer, D.; Chi, E.; Sang, B.C.; Wijnands, R.A.; Webb, D.R.; Swanson, R.V. N-linked glycosylation of dipeptidyl peptidase IV (CD26): effects on enzyme activity, homodimer formation, and adenosine deaminase binding (2004), Protein Sci., 13, 145-154.
[Aertgeerts 2004b] Aertgeerts, K.; Ye, S.; Tennant, M.G.; Kraus, M.L.; Rogers, J.; Sang, B.C.; Skene, R.J.; Webb, D.R.; Prasad, G.S. Crystal structure of human dipeptidyl peptidase IV in complex with a decapeptide reveals details on substrate specificity and tetrahedral intermediate formation (2004), Protein Sci., 13, 412-421.
[Thoma 2003] Thoma, R.; Loffler, B.; Stihle, M.; Huber, W.; Ruf, A.; Hennig, M. Structural basis of proline-specific exopeptidase activity as observed in human dipeptidyl peptidase-IV (2003), Structure, 11, 947-959.
[Kim 2005] Kim, K.R.; Rhee, S.D.; Kim, H.Y.; Jung, W.H.; Yang, S.D.; Kim, S.S.; Ahn, J.H.; Cheon, H.G. KR-62436, 6-{2-[2-(5-cyano-4,5-dihydropyrazol-1-yl)-2-oxoethylamino]ethylamino}nicotinonitrile, is a novel dipeptidyl peptidase-IV (DPP-IV) inhibitor with anti-hyperglycemic activity (2005), Eur. J. Pharmacol., 518, 63-70.
[Balzarini 2004] Balzarini, J.; Andersson, E.; Schols, D.; Proost, P.; Van Damme, J.; Svennerholm, B.; Horal, P.; Vahlne, A. Obligatory involvement of CD26/dipeptidyl peptidase IV in the activation of the antiretroviral tripeptide glycylprolylglycinamide (GPG-NH(2)) (2004), Int. J. Biochem. Cell Biol., 36, 1848-1859.
[Pei 2006] Pei, Z.; Li, X.; Longenecker, K.; von Geldern, T.W.; Wiedeman, P.E.; Lubben, T.H.; Zinker, B.A.; Stewart, K.; Ballaron, S.J.; Stashko, M.A.; Mika, A.K.; Beno, D.W.; Long, M.; Wells, H.; Kempf-Grote, A.J.; Madar, D.J.; McDermott, T.S.; Bhagavatula, L.; Fickes, M.G.; Pireh, D.; Solomon, L.R.; Lake, M.R.; Edalji, R.; Fry, E.H.; Sham, H.L.; Trevillyan, J.M. Discovery, structure-activity relationship, and pharmacological evaluation of (5-substituted-pyrrolidinyl-2-carbonyl)-2-cyanopyrrolidines as potent dipeptidyl peptidase IV inhibitors (2006), J. Med. Chem., 49, 3520-3535.
[Sharoyan 2006] Sharoyan, S.; Antonyan, A.; Mardanyan, S.; Lupidi, G.; Cristalli, G. Influence of dipeptidyl peptidase IV on enzymatic properties of adenosine deaminase (2006), Acta Biochim. Pol., 53, 539-546.
[Hiramatsu 2007] Hiramatsu, H.; Kyono, K.; Yamamoto, A.; Saeki, K.; Shima, H.; Sugiyama, S.; Inaka, K.; Shimizu, R. Crystal structures of human dipeptidyl peptidase IV in its apo and diprotin B-complexed forms (2007), Acta Biochim. Biophys. Sin., 39, 335-343.
[Oefner 2007] Oefner, C.; Pierau, S.; Schulz, H.; Dale, G.E. Structural studies of a bifunctional inhibitor of neprilysin and DPP-IV (2007), Acta Crystallogr. Sect. D, 63, 975-981.
[Reinhold 2007] Reinhold, D.; Biton, A.; Goihl, A.; Pieper, S.; Lendeckel, U.; Faust, J.; Neubert, K.; Bank, U.; Taeger, M.; Ansorge, S.; Brocke, S. Dual inhibition of dipeptidyl peptidase IV and aminopeptidase N suppresses inflammatory immune responses (2007), Ann. N. Y. Acad. Sci., 1110, 402-409.
[Miller 2006] Miller, S.; St Onge, E.L. Sitagliptin: a dipeptidyl peptidase IV inhibitor for the treatment of type 2 diabetes (2006), Ann. Pharmacother., 40, 1336-1343.
[Chien 2006] Chien, C.; Tsai, C.; Lin, C.; Chou, C.; Chen, X. Identification of hydrophobic residues critical for DPP-IV dimerization (2006), Biochemistry, 45, 7006-7012.
[Kondo 2007a] Kondo, T.; Nekado, T.; Sugimoto, I.; Ochi, K.; Takai, S.; Kinoshita, A.; Tajima, Y.; Yamamoto, S.; Kawabata, K.; Nakai, H.; Toda, M. Design and synthesis of new potent dipeptidyl peptidase IV inhibitors with enhanced ex vivo duration (2007), Bioorg. Med. Chem., 15, 2631-2650.
[Sakashita 2007] Sakashita, H.; Akahoshi, F.; Yoshida, T.; Kitajima, H.; Hayashi, Y.; Ishii, S.; Takashina, Y.; Tsutsumiuchi, R.; Ono, S. Lead optimization of [(S)-gamma-(arylamino)prolyl]thiazolidine focused on gamma-substituent: Indoline compounds as potent DPP-IV inhibitors (2007), Bioorg. Med. Chem., 15, 641-655.
[Kondo 2008] Kondo, T.; Nekado, T.; Sugimoto, I.; Ochi, K.; Takai, S.; Kinoshita, A.; Hatayama, A.; Yamamoto, S.; Kawabata, K.; Nakai, H.; Toda, M. Discovery of long-acting N-(cyanomethyl)-N-alkyl-L-prolinamide inhibitors of dipeptidyl peptidase IV (2008), Bioorg. Med. Chem., 16, 190-208.
[Fukushima 2008a] Fukushima, H.; Hiratate, A.; Takahashi, M.; Mikami, A.; Saito-Hori, M.; Munetomo, E.; Kitano, K.; Chonan, S.; Saito, H.; Suzuki, A.; Takaoka, Y.; Yamamoto, K. Synthesis and structure-activity relationships of potent 4-fluoro-2-cyanopyrrolidine dipeptidyl peptidase IV inhibitors (2008), Bioorg. Med. Chem., 16, 4093-4106.
[Magnin 2006] Magnin, D.R.; Taunk, P.C.; Robertson, J.G.; Wang, A.; Marcinkeviciene, J.; Kirby, M.S.; Hamann, L.G. Seco-prolinenitrile inhibitors of dipeptidyl peptidase IV define minimal pharmacophore requirements at P1 (2006), Bioorg. Med. Chem. Lett., 16, 1731-1734.
[Tsai 2006] Tsai, T.Y.; Coumar, M.S.; Hsu, T.; Hsieh, H.P.; Chien, C.H.; Chen, C.T.; Chang, C.N.; Lo, Y.K.; Wu, S.H.; Huang, C.Y.; Huang, Y.W.; Wang, M.H.; Wu, H.Y.; Lee, H.J.; Chen, X.; Chao, Y.S.; Jiaang, W.T. Substituted pyrrolidine-2,4-dicarboxylic acid amides as potent dipeptidyl peptidase IV inhibitors (2006), Bioorg. Med. Chem. Lett., 16, 3268-3272.
[Kurukulasuriya 2006] Kurukulasuriya, R.; Rohde, J.J.; Szczepankiewicz, B.G.; Basha, F.; Lai, C.; Jae, H.S.; Winn, M.; Stewart, K.D.; Longenecker, K.L.; Lubben, T.W.; Ballaron, S.J.; Sham, H.L.; von Geldern, T.W. Xanthine mimetics as potent dipeptidyl peptidase IV inhibitors (2006), Bioorg. Med. Chem. Lett., 16, 6226-6230.
[Sheehan 2007] Sheehan, S.M.; Mest, H.J.; Watson, B.M.; Klimkowski, V.J.; Timm, D.E.; Cauvin, A.; Parsons, S.H.; Shi, Q.; Canada, E.J.; Wiley, M.R.; Ruehter, G.; Evers, B.; Petersen, S.; Blaszczak, L.C.; Pulley, S.R.; Margolis, B.J.; Wishart, G.N.; Renson, B.; Hankotius, D.; Mohr, M.; Zechel, J.C.; Michael Kalbfleisch, J. Discovery of non-covalent dipeptidyl peptidase IV inhibitors which induce a conformational change in the active site (2007), Bioorg. Med. Chem. Lett., 17, 1765-1768.
[Backes 2007] Backes, B.J.; Longenecker, K.; Hamilton, G.L.; Stewart, K.; Lai, C.; Kopecka, H.; von Geldern, T.W.; Madar, D.J.; Pei, Z.; Lubben, T.H.; Zinker, B.A.; Tian, Z.; Ballaron, S.J.; Stashko, M.A.; Mika, A.K.; Beno, D.W.; Kempf-Grote, A.J.; Black-Schaefer, C.; Sham, H.L.; Trevillyan, J.M. Pyrrolidine-constrained phenethylamines: The design of potent, selective, and pharmacologically efficacious dipeptidyl peptidase IV (DPP4) inhibitors from a lead-like screening hit (2007), Bioorg. Med. Chem. Lett., 17, 2005-2012.
[Yoshida 2007] Yoshida, T.; Sakashita, H.; Akahoshi, F.; Hayashi, Y. [(S)-gamma-(4-Aryl-1-piperazinyl)-l-prolyl]thiazolidines as a novel series of highly potent and long-lasting DPP-IV inhibitors (2007), Bioorg. Med. Chem. Lett., 17, 2618-2621.
[Ahn 2007] Ahn, J.H.; Shin, M.S.; Jun, M.A.; Jung, S.H.; Kang, S.K.; Kim, K.R.; Rhee, S.D.; Kang, N.S.; Kim, S.Y.; Sohn, S.K.; Kim, S.G.; Jin, M.S.; Lee, J.O.; Cheon, H.G.; Kim, S.S. Synthesis, biological evaluation and structural determination of beta-aminoacyl-containing cyclic hydrazine derivatives as dipeptidyl peptidase IV (DPP-IV) inhibitors (2007), Bioorg. Med. Chem. Lett., 17, 2622-2628.
[Duffy 2007a] Duffy, J.L.; Kirk, B.A.; Wang, L.; Eiermann, G.J.; He, H.; Leiting, B.; Lyons, K.A.; Patel, R.A.; Patel, S.B.; Petrov, A.; Scapin, G.; Wu, J.K.; Thornberry, N.A.; Weber, A.E. 4-Aminophenylalanine and 4-aminocyclohexylalanine derivatives as potent, selective, and orally bioavailable inhibitors of dipeptidyl peptidase IV (2007), Bioorg. Med. Chem. Lett., 17, 2879-2885.
[Koo 2007] Koo, K.D.; Kim, M.J.; Kim, S.; Kim, K.H.; Hong, S.Y.; Hur, G.C.; Yim, H.J.; Kim, G.T.; Han, H.O.; Kwon, O.H.; Kwon, T.S.; Koh, J.S.; Lee, C.S. Synthesis, SAR, and X-ray structure of novel potent DPPIV inhibitors: oxadiazolyl ketones (2007), Bioorg. Med. Chem. Lett., 17, 4167-4172.
[Wright 2007] Wright, S.W.; Ammirati, M.J.; Andrews, K.M.; Brodeur, A.M.; Danley, D.E.; Doran, S.D.; Lillquist, J.S.; Liu, S.; McClure, L.D.; McPherson, R.K.; Olson, T.V.; Orena, S.J.; Parker, J.C.; Rocke, B.N.; Soeller, W.C.; Soglia, C.B.; Treadway, J.L.; Vanvolkenburg, M.A.; Zhao, Z.; Cox, E.D. (3R,4S)-4-(2,4,5-Trifluorophenyl)-pyrrolidin-3-ylamine inhibitors of dipeptidyl peptidase IV: synthesis, in vitro, in vivo, and X-ray crystallographic characterization (2007), Bioorg. Med. Chem. Lett., 17, 5638-5642.
[Kowalchick 2007] Kowalchick, J.E.; Leiting, B.; Pryor, K.D.; Marsilio, F.; Wu, J.K.; He, H.; Lyons, K.A.; Eiermann, G.J.; Petrov, A.; Scapin, G.; Patel, R.A.; Thornberry, N.A.; Weber, A.E.; Kim, D. Design, synthesis, and biological evaluation of triazolopiperazine-based beta-amino amides as potent, orally active dipeptidyl peptidase IV (DPP-4) inhibitors (2007), Bioorg. Med. Chem. Lett., 17, 5934-5939.
[Corbett 2007] Corbett, J.W.; Dirico, K.; Song, W.; Boscoe, B.P.; Doran, S.D.; Boyer, D.; Qiu, X.; Ammirati, M.; Vanvolkenburg, M.A.; McPherson, R.K.; Parker, J.C.; Cox, E.D. Design and synthesis of potent amido- and benzyl-substituted cis-3-amino-4-(2-cyanopyrrolidide)pyrrolidinyl DPP-IV inhibitors (2007), Bioorg. Med. Chem. Lett., 17, 6707-6713.
[Wallace 2008] Wallace, M.B.; Feng, J.; Zhang, Z.; Skene, R.J.; Shi, L.; Caster, C.L.; Kassel, D.B.; Xu, R.; Gwaltney, S.L. Structure-based design and synthesis of benzimidazole derivatives as dipeptidyl peptidase IV inhibitors (2008), Bioorg. Med. Chem. Lett., 18, 2362-2367.
[McIntyre 2007] McIntyre, H.F.; Grant, P. Dipeptidyl peptidase-IV inhibitors: fixing type 2 diabetes? (2007), Br. J. Hosp. Med. (Lond. ), 68, 599-602.
[Mest 2006] Mest, H.J. Dipeptidyl peptidase-IV inhibitors can restore glucose homeostasis in type 2 diabetics via incretin enhancement (2006), Curr. Opin. Investig. Drugs, 7, 338-343.
[Sebokova 2007] Sebokova, E.; Christ, A.D.; Boehringer, M.; Mizrahi, J. Dipeptidyl peptidase IV inhibitors: the next generation of new promising therapies for the management of type 2 diabetes (2007), Curr. Top. Med. Chem., 7, 547-555.
[Thornberry 2007] Thornberry, N.A.; Weber, A.E. Discovery of JANUVIATM (Sitagliptin), a selective dipeptidyl peptidase IV inhibitor for the treatment of type 2 diabetes (2007), Curr. Top. Med. Chem., 7, 557-568.
[Peters 2007] Peters, J.U. 11 Years of cyanopyrrolidines as DPP-IV inhibitors (2007), Curr. Top. Med. Chem., 7, 579-595.
[Idris 2007] Idris, I.; Donnelly, R. Dipeptidyl peptidase-IV inhibitors: a major new class of oral antidiabetic drug (2007), Diabetes Obes. Metab., 9, 153-165.
[He 2007c] He, Y.L.; Sabo, R.; Campestrini, J.; Wang, Y.; Ligueros-Saylan, M.; Lasseter, K.C.; Dilzer, S.C.; Howard, D.; Dole, W.P. The influence of hepatic impairment on the pharmacokinetics of the dipeptidyl peptidase IV (DPP-4) inhibitor vildagliptin (2007), Eur. J. Clin. Pharmacol., 63, 677-686.
[Lu 2007] Lu, I.L.; Tsai, K.C.; Chiang, Y.K.; Jiaang, W.T.; Wu, S.H.; Mahindroo, N.; Chien, C.H.; Lee, S.J.; Chen, X.; Chao, Y.S.; Wu, S.Y. A three-dimensional pharmacophore model for dipeptidyl peptidase IV inhibitors (2007), Eur. J. Med. Chem., 43, 1603-1611.
[Jun 2008] Jun, M.A.; Park, W.S.; Kang, S.K.; Kim, K.Y.; Kim, K.R.; Rhee, S.D.; Bae, M.A.; Kang, N.S.; Sohn, S.K.; Kim, S.G.; Lee, J.O.; Lee, D.H.; Cheon, H.G.; Kim, S.S.; Ahn, J.H. Synthesis and biological evaluation of pyrazoline analogues with beta-amino acyl group as dipeptidyl peptidase IV inhibitors (2008), Eur. J. Med. Chem., 43, 1889-1902.
[Byrd 2008] Byrd, J.B.; Touzin, K.; Sile, S.; Gainer, J.V.; Yu, C.; Nadeau, J.; Adam, A.; Brown, N.J. Dipeptidyl peptidase IV in angiotensin-converting enzyme inhibitor associated angioedema (2008), Hypertension, 51, 141-147.
[Balas 2007] Balas, B.; Baig, M.R.; Watson, C.; Dunning, B.E.; Ligueros-Saylan, M.; Wang, Y.; He, Y.L.; Darland, C.; Holst, J.J.; Deacon, C.F.; Cusi, K.; Mari, A.; Foley, J.E.; DeFronzo, R.A. The dipeptidyl peptidase IV inhibitor vildagliptin suppresses endogenous glucose production and enhances islet function after single-dose administration in type 2 diabetic patients (2007), J. Clin. Endocrinol. Metab., 92, 1249-1255.
[Sunkara 2007] Sunkara, G.; Sabo, R.; Wang, Y.; He, Y.L.; Campestrini, J.; Rosenberg, M.; Howard, D.; Dole, W.P. Dose proportionality and the effect of food on vildagliptin, a novel dipeptidyl peptidase IV inhibitor, in healthy volunteers (2007), J. Clin. Pharmacol., 47, 1152-1158.
[Thielitz 2007] Thielitz, A.; Reinhold, D.; Vetter, R.; Bank, U.; Helmuth, M.; Hartig, R.; Wrenger, S.; Wiswedel, I.; Lendeckel, U.; Kaehne, T.; Neubert, K.; Faust, J.; Zouboulis, C.C.; Ansorge, S.; Gollnick, H. Inhibitors of dipeptidyl peptidase IV and aminopeptidase N target major pathogenetic steps in acne initiation (2007), J. Invest. Dermatol., 127, 1042-1051.
[Tsu 2006] Tsu, H.; Chen, X.; Chen, C.T.; Lee, S.J.; Chang, C.N.; Kao, K.H.; Coumar, M.S.; Yeh, Y.T.; Chien, C.H.; Wang, H.S.; Lin, K.T.; Chang, Y.Y.; Wu, S.H.; Chen, Y.S.; Lu, I.L.; Wu, S.Y.; Tsai, T.Y.; Chen, W.C.; Hsieh, H.P.; Chao, Y.S.; Jiaang, W.T. 2-[3-[2-[(2S)-2-Cyano-1-pyrrolidinyl]-2-oxoethylamino]-3-methyl-1-oxobutyl]-1,2,3,4-tetrahydroisoquinoline: a potent, selective, and orally bioavailable dipeptide-derived inhibitor of dipeptidyl peptidase IV (2006), J. Med. Chem., 49, 373-380.
[Madar 2006] Madar, D.J.; Kopecka, H.; Pireh, D.; Yong, H.; Pei, Z.; Li, X.; Wiedeman, P.E.; Djuric, S.W.; Von Geldern, T.W.; Fickes, M.G.; Bhagavatula, L.; McDermott, T.; Wittenberger, S.; Richards, S.J.; Longenecker, K.L.; Stewart, K.D.; Lubben, T.H.; Ballaron, S.J.; Stashko, M.A.; Long, M.A.; Wells, H.; Zinker, B.A. Discovery of (2-(4-((2-(2S,5R)-2-cyano-5-ethynyl-1-pyrrolidinyl)-2-oxoethyl)amino)-4-methyl-1-piperidinyl)-4-pyridinecarboxylic acid (ABT-279): a very potent, selective, effective, and well-tolerated inhibitor of dipeptidyl peptidase-IV, useful for the treatment of diabetes (2006), J. Med. Chem., 49, 6416-6420.
[Clairmont 2006] Clairmont, K.B.; Buckholz, T.M.; Pellegrino, C.M.; Buxton, J.M.; Barucci, N.; Bell, A.; Ha, S.; Li, F.; Claus, T.H.; Salhanick, A.I.; Lumb, K.J. Engineering of a VPAC2 receptor peptide agonist to impart dipeptidyl peptidase IV stability and enhance in vivo glucose disposal (2006), J. Med. Chem., 49, 7545-7548.
[Pei 2007] Pei, Z.; Li, X.; von Geldern, T.W.; Longenecker, K.; Pireh, D.; Stewart, K.D.; Backes, B.J.; Lai, C.; Lubben, T.H.; Ballaron, S.J.; Beno, D.W.; Kempf-Grote, A.J.; Sham, H.L.; Trevillyan, J.M. Discovery and structure-activity relationships of piperidinone- and piperidine-constrained phenethylamines as novel, potent, and selective dipeptidyl peptidase IV inhibitors (2007), J. Med. Chem., 50, 1983-1987.
[Pissurlenkar 2007] Pissurlenkar, R.R.; Shaikh, M.S.; Coutinho, E.C. 3D-QSAR studies of dipeptidyl peptidase IV inhibitors using a docking based alignment (2007), J. Mol. Model., 13, 1047-1071.
[Yamazaki 2006] Yamazaki, K.; Yasuda, N.; Inoue, T.; Nagakura, T.; Kira, K.; Shinoda, M.; Saeki, T.; Tanaka, I. 7-But-2-ynyl-9-(6-methoxy-pyridin-3-yl)-6-piperazin-1-yl-7,9-dihydro-purin-8-one is a novel competitive and selective inhibitor of dipeptidyl peptidase IV with an antihyperglycemic activity (2006), J. Pharmacol. Exp. Ther., 319, 1253-1257.
[Campbell 2007b] Campbell, T.B.; Hangoc, G.; Liu, Y.; Pollok, K.; Broxmeyer, H.E. Inhibition of CD26 in human cord blood CD34+ cells enhances their engraftment of nonobese diabetic/severe combined immunodeficiency mice (2007), Stem Cells Dev., 16, 347-354.
[Moore 2008] Moore, K.B.; Saudek, C.D. Therapeutic potential of dipeptidyl peptidase-IV inhibitors in patients with diabetes mellitus (2008), Am. J. Ther., 15, 484-491.
[Matsuyama-Yokono 2008] Matsuyama-Yokono, A.; Tahara, A.; Nakano, R.; Someya, Y.; Nagase, I.; Hayakawa, M.; Shibasaki, M. ASP8497 is a novel selective and competitive dipeptidyl peptidase-IV inhibitor with antihyperglycemic activity (2008), Biochem. Pharmacol., 76, 98-107.
[Eckhardt 2008] Eckhardt, M.; Hauel, N.; Himmelsbach, F.; Langkopf, E.; Nar, H.; Mark, M.; Tadayyon, M.; Thomas, L.; Guth, B.; Lotz, R. 3,5-Dihydro-imidazo[4,5-d]pyridazin-4-ones: a class of potent DPP-4 inhibitors (2008), Bioorg. Med. Chem. Lett., 18, 3158-3162.
[Liang 2008] Liang, G.B.; Qian, X.; Biftu, T.; Singh, S.; Gao, Y.D.; Scapin, G.; Patel, S.; Leiting, B.; Patel, R.; Wu, J.; Zhang, X.; Thornberry, N.A.; Weber, A.E. Discovery of new binding elements in DPP-4 inhibition and their applications in novel DPP-4 inhibitor design (2008), Bioorg. Med. Chem. Lett., 18, 3706-3710.
[Ahn 2008] Ahn, J.H.; Park, W.S.; Jun, M.A.; Shin, M.S.; Kang, S.K.; Kim, K.Y.; Rhee, S.D.; Bae, M.A.; Kim, K.R.; Kim, S.G.; Kim, S.Y.; Sohn, S.K.; Kang, N.S.; Lee, J.O.; Lee, D.H.; Cheon, H.G.; Kim, S.S. Synthesis and biological evaluation of homopiperazine derivatives with beta-aminoacyl group as dipeptidyl peptidase IV inhibitors (2008), Bioorg. Med. Chem. Lett., 18, 6525-6529.
[Ammirati 2009] Ammirati, M.J.; Andrews, K.M.; Boyer, D.D.; Brodeur, A.M.; Danley, D.E.; Doran, S.D.; Hulin, B.; Liu, S.; McPherson, R.K.; Orena, S.J.; Parker, J.C.; Polivkova, J.; Qiu, X.; Soglia, C.B.; Treadway, J.L.; VanVolkenburg, M.A.; Wilder, D.C.; Piotrowski, D.W. (3,3-Difluoro-pyrrolidin-1-yl)-[(2S,4S)-(4-(4-pyrimidin-2-yl)-piperazin-1-yl)-pyrrolidin-2-yl]-methanone: a potent, selective, orally active dipeptidyl peptidase IV inhibitor (2009), Bioorg. Med. Chem. Lett., 19, 1991-1995.
[Hu 2009] Hu, C.X.; Huang, H.; Zhang, L.; Huang, Y.; Shen, Z.F.; Cheng, K.D.; Du, G.H.; Zhu, P. A new screening method based on yeast-expressed human dipeptidyl peptidase IV and discovery of novel inhibitors (2009), Biotechnol. Lett., 31, 979-984.
[Fukushima 2008b] Fukushima, H.; Hiratate, A.; Takahashi, M.; Saito-Hori, M.; Munetomo, E.; Kitano, K.; Saito, H.; Takaoka, Y.; Yamamoto, K. Synthesis and structure-activity relationships of potent 1-(2-substituted-aminoacetyl)-4-fluoro-2-cyanopyrrolidine dipeptidyl peptidase IV inhibitors (2008), Chem. Pharm. Bull., 56, 1110-1117.
[Gupta 2009a] Gupta, R.; Walunj, S.S.; Tokala, R.K.; Parsa, K.V.; Singh, S.K.; Pal, M. Emerging drug candidates of dipeptidyl peptidase IV (DPP IV) inhibitor class for the treatment of type 2 diabetes (2009), Curr. Drug Targets, 10, 71-87.
[Pei 2008] Pei, Z. From the bench to the bedside: dipeptidyl peptidase IV inhibitors, a new class of oral antihyperglycemic agents (2008), Curr. Opin. Drug Discov. Devel., 11, 512-532.
[Deacon 2008b] Deacon, C.F. Alogliptin, a potent and selective dipeptidyl peptidase-IV inhibitor for the treatment of type 2 diabetes (2008), Curr. Opin. Investig. Drugs, 9, 402-413.
[Gwaltney 2008] Gwaltney, S.L. Medicinal chemistry approaches to the inhibition of dipeptidyl peptidase IV (2008), Curr. Top. Med. Chem., 8, 1545-1552.
[Dai 2008] Dai, H.; Gustavson, S.M.; Preston, G.M.; Eskra, J.D.; Calle, R.; Hirshberg, B. Non-linear increase in GLP-1 levels in response to DPP-IV inhibition in healthy adult subjects (2008), Diabetes Obes. Metab., 10, 506-513.
[Gallwitz 2008] Gallwitz, B. Saxagliptin, a dipeptidyl peptidase IV inhibitor for the treatment of type 2 diabetes (2008), IDrugs, 11, 906-917.
[Serra 2008] Serra, D.; He, Y.L.; Bullock, J.; Riviere, G.J.; Balez, S.; Schwartz, S.; Wang, Y.; Ligueros-Saylan, M.; Jarugula, V.; Dole, W.P. Evaluation of pharmacokinetic and pharmacodynamic interaction between the dipeptidyl peptidase IV inhibitor vildagliptin, glyburide and pioglitazone in patients with Type 2 diabetes (2008), Int. J. Clin. Pharmacol. Ther., 46, 349-364.
[Forssmann 2008] Forssmann, U.; Stoetzer, C.; Stephan, M.; Kruschinski, C.; Skripuletz, T.; Schade, J.; Schmiedl, A.; Pabst, R.; Wagner, L.; Hoffmann, T.; Kehlen, A.; Escher, S.E.; Forssmann, W.G.; Elsner, J.; von Hoersten, S. Inhibition of CD26/dipeptidyl peptidase IV enhances CCL11/eotaxin-mediated recruitment of eosinophils in vivo (2008), J. Immunol., 181, 1120-1127.
[Connolly 2008] Connolly, B.A.; Sanford, D.G.; Chiluwal, A.K.; Healey, S.E.; Peters, D.E.; Dimare, M.T.; Wu, W.; Liu, Y.; Maw, H.; Zhou, Y.; Li, Y.; Jin, Z.; Sudmeier, J.L.; Lai, J.H.; Bachovchin, W.W. Dipeptide boronic acid inhibitors of dipeptidyl peptidase IV: determinants of potency and in vivo efficacy and safety (2008), J. Med. Chem., 51, 6005-6013.
[Kuehlmann 2009] Kuehlmann, U.C.; Chwieralski, C.E.; van den Brule, S.; Roecken, C.; Reinhold, D.; Welte, T.; Buehling, F. Modulation of cytokine production and silica-induced lung fibrosis by inhibitors of aminopeptidase N and of dipeptidyl peptidase-IV-related proteases (2009), Life Sci., 84, 1-11.
[Yilmaz 2009] Yilmaz, Y.; Atug, O.; Yonal, O.; Duman, D.; Ozdogan, O.; Imeryuz, N.; Kalayci, C. Dipeptidyl peptidase IV inhibitors: therapeutic potential in nonalcoholic fatty liver disease (2009), Med. Sci. Monit., 15, HY1-HY5.
[Someya 2008] Someya, Y.; Tahara, A.; Nakano, R.; Matsuyama-Yokono, A.; Nagase, I.; Fukunaga, Y.; Takasu, T.; Hayakawa, M.; Shibasaki, M. Pharmacological profile of ASP8497, a novel, selective, and competitive dipeptidyl peptidase-IV inhibitor, in vitro and in vivo (2008), Naunyn Schmiedebergs Arch. Pharmacol., 377, 209-217.
[Pentzien 2008] Pentzien, A.K.; Meisel, H. Transepithelial transport and stability in blood serum of angiotensin-I-converting enzyme inhibitory dipeptides (2008), Z. Naturforsch. C, 63, 451-459.
[Nordhoff 2009b] Nordhoff, S.; Lopez-Canet, M.; Hoffmann-Enger, B.; Bulat, S.; Cerezo-Galvez, S.; Hill, O.; Rosenbaum, C.; Rummey, C.; Thiemann, M.; Matassa, V.G.; Edwards, P.J.; Feurer, A. From lead to preclinical candidate: optimization of beta-homophenylalanine based inhibitors of dipeptidyl peptidase IV (2009), Bioorg. Med. Chem. Lett., 19, 4818-4823.
[Boehringer 2010] Boehringer, M.; Fischer, H.; Hennig, M.; Hunziker, D.; Huwyler, J.; Kuhn, B.; Loeffler, B.M.; Luebbers, T.; Mattei, P.; Narquizian, R.; Sebokova, E.; Sprecher, U.; Wessel, H.P. Aryl- and heteroaryl-substituted aminobenzo[a]quinolizines as dipeptidyl peptidase IV inhibitors (2010), Bioorg. Med. Chem. Lett., 20, 1106-1108.
[Yeh 2010] Yeh, T.K.; Tsai, T.Y.; Hsu, T.; Cheng, J.H.; Chen, X.; Song, J.S.; Shy, H.S.; Chiou, M.C.; Chien, C.H.; Tseng, Y.J.; Huang, C.Y.; Yeh, K.C.; Huang, Y.L.; Huang, C.H.; Huang, Y.W.; Wang, M.H.; Tang, H.K.; Chao, Y.S.; Chen, C.T.; Jiaang, W.T. (2S,4S)-1-[2-(1,1-dimethyl-3-oxo-3-pyrrolidin-1-yl-propylamino)acetyl]-4-fluoro-pyrrolidine-2-carbonitrile: a potent, selective, and orally bioavailable dipeptide-derived inhibitor of dipeptidyl peptidase IV (2010), Bioorg. Med. Chem. Lett., 20, 3596-3600.
[Lim 2009] Lim, K.S.; Cho, J.Y.; Kim, B.H.; Kim, J.R.; Kim, H.S.; Kim, D.K.; Kim, S.H.; Yim, H.J.; Lee, S.H.; Shin, S.G.; Jang, I.J.; Yu, K.S. Pharmacokinetics and pharmacodynamics of LC15-0444, a novel dipeptidyl peptidase IV inhibitor, after multiple dosing in healthy volunteers (2009), Br. J. Clin. Pharmacol., 68, 883-890.
[Kajiyama 2010] Kajiyama, H.; Shibata, K.; Ino, K.; Mizutani, S.; Nawa, A.; Kikkawa, F. The expression of dipeptidyl peptidase IV (DPPIV/CD26) is associated with enhanced chemosensitivity to paclitaxel in epithelial ovarian carcinoma cells (2010), Cancer Sci., 101, 347-354.
[Vanderheyden 2009] Vanderheyden, M.; Bartunek, J.; Goethals, M.; Verstreken, S.; Lambeir, A.M.; De Meester, I.; Scharpe, S. Dipeptidyl-peptidase IV and B-type natriuretic peptide. From bench to bedside (2009), Clin. Chem. Lab. Med., 47, 248-252.
[Kuepeli 2009] Kuepeli, E.; Karnak, D.; Elguen, S.; Argueder, E.; Kayacan, O. Concurrent measurement of adenosine deaminase and dipeptidyl peptidase IV activity in the diagnosis of tuberculous pleural effusion (2009), Diagn. Microbiol. Infect. Dis., 65, 365-371.
[Wang 2009] Wang, L.; Zhang, B.; Ji, J.; Li, B.; Yan, J.; Zhang, W.; Wu, Y.; Wang, X. Synthesis and evaluation of structurally constrained imidazolidin derivatives as potent dipeptidyl peptidase IV inhibitors (2009), Eur. J. Med. Chem., 44, 3318-3322.
[Yu 2010] Yu, D.M.; Yao, T.W.; Chowdhury, S.; Nadvi, N.A.; Osborne, B.; Church, W.B.; McCaughan, G.W.; Gorrell, M.D. The dipeptidyl peptidase IV family in cancer and cell biology (2010), FEBS J., 277, 1126-1144.
[Kotackova 2009] Kotackova, L.; Balaziova, E.; Sedo, A. Expression pattern of dipeptidyl peptidase IV activity and/or structure homologues in cancer (2009), Folia Biol. (Praha), 55, 77-84.
[Jang 2010] Jang, S.; Chung, T.Y.; Shin, J.; Lin, K.L.; Tzen, J.T.; Li, F.Y. Docking study of the precursor peptide of matoparan onto its putative processing enzyme, dipeptidyl peptidase IV: a revisit to molecular ticketing (2010), J. Comput. Aided Mol. Des., 24, 213-224.
[Al-masri 2009] Al-masri, I.M.; Mohammad, M.K.; Tahaa, M.O. Inhibition of dipeptidyl peptidase IV (DPP IV) is one of the mechanisms explaining the hypoglycemic effect of berberine (2009), J. Enzyme Inhib. Med. Chem., 24, 1061-1066.
[Maalouf 2010] Maalouf, K.; Jia, J.; Rizk, S.; Brogden, G.; Keiser, M.; Das, A.; Naim, H.Y. A modified lipid composition in Fabry disease leads to an intracellular block of the detergent-resistant membrane-associated dipeptidyl peptidase IV (2010), J. Inherit. Metab. Dis., 33, 445-449.
[Diez-Torrubia 2010] Diez-Torrubia, A.; Garcia-Aparicio, C.; Cabrera, S.; De Meester, I.; Balzarini, J.; Camarasa, M.J.; Velazquez, S. Application of the dipeptidyl peptidase IV (DPPIV/CD26) based prodrug approach to different amine-containing drugs (2010), J. Med. Chem., 53, 559-572.
[Jiang 2010] Jiang, Y.K. Molecular docking and 3D-QSAR studies on beta-phenylalanine derivatives as dipeptidyl peptidase IV inhibitors (2010), J. Mol. Model., 16, 1239-1249.
[Xu 2010] Xu, F.; Corley, E.; Zacuto, M.; Conlon, D.A.; Pipik, B.; Humphrey, G.; Murry, J.; Tschaen, D. Asymmetric synthesis of a potent, aminopiperidine-fused imidazopyridine dipeptidyl peptidase IV inhibitor (2010), J. Org. Chem., 75, 1343-1353.
[Beesley 2009] Beesley, C.E.; Young, E.P.; Finnegan, N.; Jackson, M.; Mills, K.; Vellodi, A.; Cleary, M.; Winchester, B.G. Discovery of a new biomarker for the mucopolysaccharidoses (MPS), dipeptidyl peptidase IV (DPP-IV; CD26), by SELDI-TOF mass spectrometry (2009), Mol. Genet. Metab., 96, 218-224.
[Fletcher 2010] Fletcher, M.A.; Zeng, X.R.; Maher, K.; Levis, S.; Hurwitz, B.; Antoni, M.; Broderick, G.; Klimas, N.G. Biomarkers in chronic fatigue syndrome: evaluation of natural killer cell function and dipeptidyl peptidase IV/CD26 (2010), PLoS ONE, 5, e10817.
[Busek 2015] Busek, P.; Hrabal, P.; Fric, P.; Sedo, A. Co-expression of the homologous proteases fibroblast activation protein and dipeptidyl peptidase-IV in the adult human Langerhans islets (2015), Histochem. Cell Biol., 143, 497-504 .